deoxyribose-1-phosphate (cpd00509) in ModelSEED biochemistry

formula C5H9O7P, charge -2, mass 213.0; SMILES O=P([O-])([O-])O[C@@H]1C[C@H](O)[C@@H](CO)O1; InChIKey KBDKAJNTYKVSEK-VPENINKCSA-L

Synonyms: 2-Deoxy-D-ribose 1-phosphate; 2-Deoxy-D-ribose1-phosphate; 2-Deoxy-alpha-D-ribose 1-phosphate; 2-deoxy-1-O-phosphonato-alpha-D-erythro-pentofuranose; 2-deoxy-D-ribose-1-phosphate; 2-deoxy-alpha-D-erythro-pentofuranose 1-phosphate; 2-deoxy-alpha-D-ribose 1-phosphate; deoxy-D-ribose 1-phosphate

KEGG C00672; MetaCyc DEOXY-D-RIBOSE-1-PHOSPHATE; ChEBI 57259; BiGG 2dr1p

Formed in:
- Phosphate + Thymidine <=> Thymine + deoxyribose-1-phosphate (rxn01146, EC 2.4.2.2, 2.4.2.4)
- Phosphate + Deoxyguanosine <=> Guanine + deoxyribose-1-phosphate (rxn01446, EC 2.4.2.1, 2.4.2.4)
- Phosphate + Deoxyuridine <=> Uracil + deoxyribose-1-phosphate (rxn01799, EC 2.4.2.1, 2.4.2.23)
- Phosphate + Deoxyadenosine <=> Adenine + deoxyribose-1-phosphate (rxn01859, EC 2.4.2.1)
- Phosphate + Deoxyinosine <=> HYXN + deoxyribose-1-phosphate (rxn01985, EC 2.4.2.1, 2.4.2.4)
- Phosphate + Deoxyuridine <=> Thymine + deoxyribose-1-phosphate (rxn11089)
- Phosphate + Purine deoxyribonucleoside <=> Purine + deoxyribose-1-phosphate (rxn40100)
- Phosphate + Deoxynucleoside <=> H+ + deoxyribose-1-phosphate + Purine-Bases (rxn41819, EC 2.4.2.1)
- Phosphate + a purine 2'-deoxy-D-ribonucleoside <=> deoxyribose-1-phosphate + a purine nucleobase (rxn50507)
Consumed in:
- deoxyribose-1-phosphate <=> deoxyribose-5-phosphate (rxn01986, EC 5.4.2.7)
- deoxyribose-1-phosphate + 5-FU <=> Phosphate + Floxuridine (rxn11758, EC 2.4.2.4)
- deoxyribose-1-phosphate <=> DEOXY-RIBOSE-5P (rxn19378, EC 5.4.2.7)